# SR6 regulon

Organism: Bacillus subtilis 168
Source: SubtiWiki

regulatory RNA, SW.6.9, antisense for yonT

Targets (1):
- yonT (BSU_21000), toxin: antisense RNA
